Relations of Homo sapiens HDLBP in Comparative Toxicogenomics Database, through Pathway Commons
Gene-to-gene relations here were derived automatically, often by joining two papers through a shared chemical. They need not mean that one gene acts on the other.

HDLBP has its expression controlled by FGF2 [PMID 37664457]; INS [PMID 28628672]; NAT10 [PMID 35877022]; NOG [PMID 27188386].
HDLBP has its state changed by OGA.
HDLBP is affected by 1-chloro-2,4-dinitrobenzene; 2,4,6-tribromophenol [PMID 31675489]; 2,4-dibromophenyl 2,4,6-tribromophenyl ether [PMID 31675489]; 3,3',5,5'-tetrabromobisphenol A [PMID 31675489]; 3-isobutyl-1-methyl-7H-xanthine [PMID 28628672]; 4,4'-sulfonyldiphenol [PMID 31601247]; Bisphenol B [PMID 34186270]; CGP 52608 [PMID 28238834]; FR900359 [PMID 37730182]; Selenium [PMID 19244175]; aflatoxin B1 [PMID 27153756]; all-trans-retinoic acid [PMID 21934132]; benzo[a]pyrene [PMID 27901495]; bisphenol A [PMID 24552547, 31601247, 34186270, 37567409]; bisphenol F [PMID 28628672]; cadmium atom [PMID 35301059]; caffeine [PMID 35688186]; copper(II) sulfate [PMID 19549813]; cyclosporin A [PMID 20106945]; dexamethasone [PMID 28628672]; diuron [PMID 35967413]; dorsomorphin [PMID 27188386]; doxorubicin [PMID 29803840]; enzyme inhibitor [PMID 23301498]; indometacin [PMID 28628672].
HDLBP is affected by ivermectin [PMID 32959892]; mercury dibromide [PMID 26272509, 27188386]; methylmercury chloride [PMID 28001369]; perfluorooctanoic acid [PMID 26879310, 28126411]; phenethyl isothiocyanate [PMID 26678675]; quercetin [PMID 35688186]; ribonucleotide; sodium arsenite [PMID 28595984, 29319823, 30528433, 33888601]; sunitinib [PMID 31533062]; valproic acid [PMID 19136453, 23179753, 25979313, 26272509, 27188386, 28001369 and 1 more]; vorinostat [PMID 26272509, 27188386]; zidovudine [PMID 16894629].
HDLBP is in a complex with RORA.